(R)-3-((R)-3-Hydroxybutanoyloxy)butanoate
KEGG compound C04546

Properties:
- Formula: C8H14O5
- Exact mass: 190.0841
- Mol weight: 190.19

Reactions:
- (R)-3-((R)-3-Hydroxybutanoyloxy)butanoate + H2O <=> 2 (R)-3-Hydroxybutanoate (R00048, EC 3.1.1.22)
- Poly-beta-hydroxybutyrate + H2O <=> Poly[(R)-3-hydroxybutanoate]x + (R)-3-((R)-3-Hydroxybutanoyloxy)butanoate (R05118, EC 3.1.1.75)

Pathways:
- Butanoate metabolism (map00650)
- Metabolic pathways (map01100)

Cross-references:
- PubChem: 7152
- ChEBI: 10979 17663
- KNApSAcK: C00044453
- J-GLOBAL: J992.259H
